Oxidative Phosphorylation in Escherichia coli DH5[alpha]
Subsystem of iEC1368_DH5a, a genome-scale metabolic model of Escherichia coli DH5[alpha]. It holds 54 reactions and 97 genes.
The model file names no subsystems; reactions are grouped by the subsystem or pathway that their identifiers have in BiGG, VMH, KEGG or MetaCyc, so a group may be only a fragment of its pathway.

reaction | equation | compartment | EC | gene rule | PMID
ATPS4rpp: ATP synthase (four protons for one ATP) (periplasm) | ADP [cytosol] + 4 H+ [periplasm] + Phosphate [cytosol] <-> ATP [cytosol] + H2O [cytosol] + 3 H+ [cytosol] | several | 3.6.3.14 | ((AtpF [locus_1812] and AtpE [locus_1811] and AtpB [locus_1810]) and (AtpC [locus_1817] and AtpD [locus_1816] and AtpG [locus_1815] and AtpA [locus_1814] and AtpH [locus_1813]) and AtpI [locus_1809]) or ((AtpF [locus_1812] and AtpE [locus_1811] and AtpB [locus_1810]) and (AtpC [locus_1817] and AtpD [locus_1816] and AtpG [locus_1815] and AtpA [locus_1814] and AtpH [locus_1813])) | -
CYTBDpp: Cytochrome oxidase bd (ubiquinol-8: 2 protons) (periplasm) | 2 H+ [cytosol] + 0.5 O2 [cytosol] + Ubiquinol-8 [cytosol] -> H2O [cytosol] + 2 H+ [periplasm] + Ubiquinone-8 [cytosol] | several | - | (AppC [locus_274] and AppB [locus_275]) or (CydA [locus_29] and CydB [locus_30]) | -
CYTBO3_4pp: Cytochrome oxidase bo3 (ubiquinol-8: 4 protons) (periplasm) | 4 H+ [cytosol] + 0.5 O2 [cytosol] + Ubiquinol-8 [cytosol] -> H2O [cytosol] + 4 H+ [periplasm] + Ubiquinone-8 [cytosol] | several | - | CyoD [locus_2304] and CyoC [locus_2305] and CyoB [locus_2306] and CyoA [locus_2307] | -
FDH4pp: Formate dehydrogenase (quinone-8) (periplasm) | Formate [periplasm] + 2 H+ [cytosol] + Ubiquinone-8 [cytosol] -> CO2 [periplasm] + H+ [periplasm] + Ubiquinol-8 [cytosol] | several | - | (FdoI [locus_2835] and FdoH [locus_2836] and FdoG [locus_2838]) or (FdnG [locus_3927] and FdnH [locus_3925] and FdnI [locus_3924]) | -
CRNBTCT: Gamma-butyrobetainyl-CoA: carnitine CoA transferase | Gamma-butyrobetainyl-CoA + L-Carnitine <-> L-Carnitinyl-CoA + Gamma-butyrobetaine | cytosol | 2.8.3.21 | CaiB [locus_1602] | -
CRNCAR: Carnitine-CoA racemase | L-Carnitinyl-CoA <-> D-carnitinyl-CoA | cytosol | 5.1.1 | CaiD [locus_1604] | -
CRNCBCT: Crotonobetainyl-CoA: carnitine CoA transferase | L-Carnitine + Crotonobetainyl-CoA <-> L-Carnitinyl-CoA + Crotonobetaine | cytosol | 2.8.3.21 | CaiB [locus_1602] | -
CRNCDH: Carnityl-CoA dehydratse | L-Carnitinyl-CoA <-> Crotonobetainyl-CoA + H2O | cytosol | 4.2.1.149 | CaiD [locus_1604] | -
CTBTCAL2: Crotonobetaine-CoA Ligase | ATP + CoA + Crotonobetaine -> ADP + Crotonobetainyl-CoA + Phosphate | cytosol | - | CaiC [locus_1603] | -
CRNCAL2: Carnitine-CoA Ligase | ATP + CoA + L-Carnitine -> ADP + L-Carnitinyl-CoA + Phosphate | cytosol | - | CaiC [locus_1603] | -
CRNDCAL2: D-Carnitine-CoA Ligase | ATP + CoA + D-Carnitine -> ADP + D-carnitinyl-CoA + Phosphate | cytosol | - | CaiC [locus_1603] | -
G3PD5: Glycerol-3-phosphate dehydrogenase (ubiquinone-8) | Glycerol 3-phosphate + Ubiquinone-8 -> Dihydroxyacetone phosphate + Ubiquinol-8 | cytosol | - | (GlpA [locus_973] and GlpB [locus_972] and GlpC [locus_971]) or GlpD [locus_2613] | -
GLCDpp: Glucose dehydrogenase (ubiquinone-8 as acceptor) (periplasm) | D-Glucose [periplasm] + H2O [periplasm] + Ubiquinone-8 [cytosol] -> D-Gluconate [periplasm] + H+ [periplasm] + Ubiquinol-8 [cytosol] | several | - | Gcd [locus_1512] or YliI [locus_129] | -
HYD1pp: Hydrogenase (ubiquinone-8: 2 protons) (periplasm) | Hydrogen [cytosol] + 2 H+ [cytosol] + Ubiquinone-8 [cytosol] -> 2 H+ [periplasm] + Ubiquinol-8 [cytosol] | several | - | (HyaA [locus_268] and HyaB [locus_269] and HyaC [locus_270]) or (HybC [locus_3629] and HybB [locus_3630] and HybA [locus_3631] and HybO [locus_3632]) or (HycG [locus_405] and HycF [locus_406] and HycE [locus_407] and HycD [locus_408] and HycC [locus_409] and HycB [locus_410]) | -
L_LACD2_copy1: L-Lactate dehydrogenase (ubiquinone) | L-Lactate + Ubiquinone-8 -> Pyruvate + Ubiquinol-8 | cytosol | 1.1.2.3 | LldD [locus_1948] or (Deleted [deleted] and Deleted [deleted] and Deleted [deleted]) | -
POX: Pyruvate oxidase | H2O + Pyruvate + Ubiquinone-8 -> Acetate + CO2 + Ubiquinol-8 | cytosol | - | PoxB [locus_165] | -
LDH_D2: D-lactate dehydrogenase | D-Lactate + Ubiquinone-8 -> Pyruvate + Ubiquinol-8 | cytosol | - | Dld [locus_2555] | -
NADH16pp: NADH dehydrogenase (ubiquinone-8 & 3 protons) (periplasm) | 4 H+ [cytosol] + NADH [cytosol] + Ubiquinone-8 [cytosol] -> 3 H+ [periplasm] + NAD+ [cytosol] + Ubiquinol-8 [cytosol] | several | 1.6.5.3 | NuoN [locus_934] and NuoM [locus_933] and NuoL [locus_932] and NuoK [locus_931] and NuoJ [locus_930] and NuoI [locus_929] and NuoH [locus_928] and NuoG [locus_927] and NuoF [locus_926] and NuoE [locus_925] and NuoC [locus_924] and NuoB [locus_923] and NuoA [locus_922] | -
NADH5: NADH dehydrogenase (ubiquinone-8 ) | H+ + NADH + Ubiquinone-8 -> NAD+ + Ubiquinol-8 | cytosol | - | Ndh [locus_2787] | -
NADPHQR2: NADPH Quinone Reductase (Ubiquinone-8) | H+ + NADPH + Ubiquinone-8 -> NADP+ + Ubiquinol-8 | cytosol | - | MdaB [locus_3662] | -
NADTRHD: NAD transhydrogenase | NAD+ + NADPH -> NADH + NADP+ | cytosol | 1.6.1.3, 1.6.1.2, 1.6.1.1 | SthA [locus_2910] or (PntB [locus_788] and PntA [locus_787]) | -
PPK: Polyphosphate kinase | ATP + Phosphate <-> ADP + Diphosphate | cytosol | - | Ppk [locus_1333] | -
QMO2: Quinol monooxygenase (Ubiquinol-8) | 2 O2 + Ubiquinol-8 -> 2 H+ + 2 Superoxide anion + Ubiquinone-8 | cytosol | - | YgiN [locus_3663] | -
SUCDi: Succinate dehydrogenase (irreversible) | Ubiquinone-8 + Succinate -> Fumarate + Ubiquinol-8 | cytosol | - | SdhC [locus_16] and SdhD [locus_17] and SdhA [locus_18] and SdhB [locus_19] | -
NO3R1pp: Nitrate reductase (Ubiquinol-8) (periplasm) | 2 H+ [cytosol] + Nitrate [cytosol] + Ubiquinol-8 [cytosol] -> H2O [cytosol] + 2 H+ [periplasm] + Nitrite [cytosol] + Ubiquinone-8 [cytosol] | several | - | (NarV [locus_3936] and NarW [locus_3935] and NarY [locus_3934] and NarZ [locus_3933]) or (NarG [locus_3075] and NarH [locus_3077] and NarJ [locus_3078] and NarI [locus_3079]) | -
NTRIR2x: Nitrite Reductase (NADH) | 5 H+ + 3 NADH + Nitrite -> 2 H2O + 3 NAD+ + Ammonium | cytosol | 1.7.1.4, 1.7.1.15 | NirB [locus_2677] and NirD [locus_2676] | -
THD2pp: NAD(P) transhydrogenase (periplasm) | 2 H+ [periplasm] + NADH [cytosol] + NADP+ [cytosol] -> 2 H+ [cytosol] + NAD+ [cytosol] + NADPH [cytosol] | several | 1.6.1.1 | PntB [locus_788] and PntA [locus_787] | -
PPK2: Polyphosphate kinase | ATP + Diphosphate <-> ADP + Inorganic triphosphate | cytosol | - | Ppk [locus_1333] | -
TRDR: Thioredoxin reductase (NADPH) | H+ + NADPH + Oxidized thioredoxin -> NADP+ + Reduced thioredoxin | cytosol | 1.8.1.9, 1.6.4.5 | (TrxA [locus_3160] and TrxB [locus_181]) or (TrxB [locus_181] and TrxC [locus_1247]) | -
L_LACD2_copy2: L-Lactate dehydrogenase (ubiquinone) | L-Lactate + Ubiquinone-8 -> Pyruvate + Ubiquinol-8 | cytosol | 1.1.2.3 | LldD [locus_1948] | -
CYTBD2pp: Cytochrome oxidase bd (menaquinol-8: 2 protons) (periplasm) | 2 H+ [cytosol] + Menaquinol 8 [cytosol] + 0.5 O2 [cytosol] -> H2O [cytosol] + 2 H+ [periplasm] + Menaquinone 8 [cytosol] | several | - | AppC [locus_274] and AppB [locus_275] | -
FDH5pp: Formate Dehydrogenase (menaquinone-8) (periplasm) | Formate [periplasm] + 2 H+ [cytosol] + Menaquinone 8 [cytosol] -> CO2 [periplasm] + H+ [periplasm] + Menaquinol 8 [cytosol] | several | - | (FdnG [locus_3927] and FdnH [locus_3925] and FdnI [locus_3924]) or (FdoI [locus_2835] and FdoH [locus_2836] and FdoG [locus_2838]) | -
DMSOR1: Dimethyl sulfoxide reductase (Menaquinol 8) | Dimethyl sulfoxide + Menaquinol 8 -> Dimethyl sulfide + H2O + Menaquinone 8 | cytosol | - | (YnfE [locus_803] and YnfF [locus_802] and YnfG [locus_801] and YnfH [locus_800]) or (DmsA [locus_188] and DmsB [locus_189] and DmsC [locus_190]) | -
G3PD6: Glycerol-3-phosphate dehydrogenase (menaquinone-8) | Glycerol 3-phosphate + Menaquinone 8 -> Dihydroxyacetone phosphate + Menaquinol 8 | cytosol | - | GlpA [locus_973] and GlpB [locus_972] and GlpC [locus_971] | -
DMSOR1pp: Dimethyl sulfoxide reductase (Menaquinol 8) (periplasm) | Dimethyl sulfoxide [periplasm] + Menaquinol 8 [cytosol] -> Dimethyl sulfide [periplasm] + H2O [periplasm] + Menaquinone 8 [cytosol] | several | - | TorZ [locus_2008] and TorY [locus_2009] | -
HYD2pp: Hydrogenase (menaquinone8: 2 protons) (periplasm) | Hydrogen [cytosol] + 2 H+ [cytosol] + Menaquinone 8 [cytosol] -> 2 H+ [periplasm] + Menaquinol 8 [cytosol] | several | - | (HyaA [locus_268] and HyaB [locus_269] and HyaC [locus_270]) or (HybC [locus_3629] and HybB [locus_3630] and HybA [locus_3631] and HybO [locus_3632]) | -
NO3R2pp: Nitrate reductase (Menaquinol-8) (periplasm) | 2 H+ [cytosol] + Menaquinol 8 [cytosol] + Nitrate [cytosol] -> H2O [cytosol] + 2 H+ [periplasm] + Menaquinone 8 [cytosol] + Nitrite [cytosol] | several | - | (NarV [locus_3936] and NarW [locus_3935] and NarY [locus_3934] and NarZ [locus_3933]) or (NarG [locus_3075] and NarH [locus_3077] and NarJ [locus_3078] and NarI [locus_3079]) | -
L_LACD3_copy1: L-Lactate dehydrogenase (menaquinone) | L-Lactate + Menaquinone 8 -> Menaquinol 8 + Pyruvate | cytosol | 1.1.2.3 | LldD [locus_1948] or (Deleted [deleted] and Deleted [deleted] and Deleted [deleted]) | -
QMO3: Quinol monooxygenase (menaquinol 8) | Menaquinol 8 + 2 O2 -> 2 H+ + Menaquinone 8 + 2 Superoxide anion | cytosol | - | YgiN [locus_3663] | -
NADH10: NADH dehydrogenase (menaquinone-8 & 0 protons) | H+ + Menaquinone 8 + NADH -> Menaquinol 8 + NAD+ | cytosol | - | Ndh [locus_2787] | -
TMAOR1: Trimethylamine N-oxide reductase (menaquinol 8) | H+ + Menaquinol 8 + Trimethylamine N-oxide -> H2O + Menaquinone 8 + Trimethylamine | cytosol | - | (DmsA [locus_188] and DmsB [locus_189] and DmsC [locus_190]) or (YnfE [locus_803] and YnfF [locus_802] and YnfG [locus_801] and YnfH [locus_800]) | -
NADH17pp: NADH dehydrogenase (menaquinone-8 & 3 protons) (periplasm) | 4 H+ [cytosol] + Menaquinone 8 [cytosol] + NADH [cytosol] -> 3 H+ [periplasm] + Menaquinol 8 [cytosol] + NAD+ [cytosol] | several | 1.6.5.3 | NuoN [locus_934] and NuoM [locus_933] and NuoL [locus_932] and NuoK [locus_931] and NuoJ [locus_930] and NuoI [locus_929] and NuoH [locus_928] and NuoG [locus_927] and NuoF [locus_926] and NuoE [locus_925] and NuoC [locus_924] and NuoB [locus_923] and NuoA [locus_922] | -
TMAOR1pp: Trimethylamine N-oxide reductase (menaquinol 8) (periplasm) | H+ [periplasm] + Menaquinol 8 [cytosol] + Trimethylamine N-oxide [periplasm] -> H2O [periplasm] + Menaquinone 8 [cytosol] + Trimethylamine [periplasm] | several | - | (TorC [locus_3820] and TorA [locus_3819]) or (TorZ [locus_2008] and TorY [locus_2009]) | -
NADPHQR3: NADPH Quinone Reductase (Menaquinone-8) | H+ + Menaquinone 8 + NADPH -> Menaquinol 8 + NADP+ | cytosol | - | MdaB [locus_3662] | -
L_LACD3_copy2: L-Lactate dehydrogenase (menaquinone) | L-Lactate + Menaquinone 8 -> Menaquinol 8 + Pyruvate | cytosol | 1.1.2.3 | LldD [locus_1948] | -
DMSOR2: Dimethyl sulfoxide reductase (Demethylmenaquinol 8) | 2-Demethylmenaquinol 8 + Dimethyl sulfoxide -> 2-Demethylmenaquinone 8 + Dimethyl sulfide + H2O | cytosol | - | DmsA [locus_188] and DmsB [locus_189] and DmsC [locus_190] | -
G3PD7: Glycerol-3-phosphate dehydrogenase (demethylmenaquinone-8) | 2-Demethylmenaquinone 8 + Glycerol 3-phosphate -> 2-Demethylmenaquinol 8 + Dihydroxyacetone phosphate | cytosol | 1.1.99.5 | GlpA [locus_973] and GlpB [locus_972] and GlpC [locus_971] | -
DMSOR2pp: Dimethyl sulfoxide reductase (Demethylmenaquinol 8) (periplasm) | 2-Demethylmenaquinol 8 [cytosol] + Dimethyl sulfoxide [periplasm] -> 2-Demethylmenaquinone 8 [cytosol] + Dimethyl sulfide [periplasm] + H2O [periplasm] | several | - | TorZ [locus_2008] and TorY [locus_2009] | -
HYD3pp: Hydrogenase (Demethylmenaquinone-8: 2 protons) (periplasm) | 2-Demethylmenaquinone 8 [cytosol] + Hydrogen [cytosol] + 2 H+ [cytosol] -> 2-Demethylmenaquinol 8 [cytosol] + 2 H+ [periplasm] | several | 1.18.99.1 | (HyaA [locus_268] and HyaB [locus_269] and HyaC [locus_270]) or (HybC [locus_3629] and HybB [locus_3630] and HybA [locus_3631] and HybO [locus_3632]) | -
TMAOR2: Trimethylamine N-oxide reductase (demethylmenaquinol 8) | 2-Demethylmenaquinol 8 + H+ + Trimethylamine N-oxide -> 2-Demethylmenaquinone 8 + H2O + Trimethylamine | cytosol | - | DmsA [locus_188] and DmsB [locus_189] and DmsC [locus_190] | -
NADH18pp: NADH dehydrogenase (demethylmenaquinone-8 & 3 protons) (periplasm) | 2-Demethylmenaquinone 8 [cytosol] + 4 H+ [cytosol] + NADH [cytosol] -> 2-Demethylmenaquinol 8 [cytosol] + 3 H+ [periplasm] + NAD+ [cytosol] | several | 1.6.5.3 | NuoN [locus_934] and NuoM [locus_933] and NuoL [locus_932] and NuoK [locus_931] and NuoJ [locus_930] and NuoI [locus_929] and NuoH [locus_928] and NuoG [locus_927] and NuoF [locus_926] and NuoE [locus_925] and NuoC [locus_924] and NuoB [locus_923] and NuoA [locus_922] | -
TMAOR2pp: Trimethylamine N-oxide reductase (demethylmenaquinol 8) (periplasm) | 2-Demethylmenaquinol 8 [cytosol] + H+ [periplasm] + Trimethylamine N-oxide [periplasm] -> 2-Demethylmenaquinone 8 [cytosol] + H2O [periplasm] + Trimethylamine [periplasm] | several | - | (TorC [locus_3820] and TorA [locus_3819]) or (TorZ [locus_2008] and TorY [locus_2009]) | -
NADH9: NADH dehydrogenase (demethylmenaquinone-8 & 0 protons) | 2-Demethylmenaquinone 8 + H+ + NADH -> 2-Demethylmenaquinol 8 + NAD+ | cytosol | - | Ndh [locus_2787] | -
NADPHQR4: NADPH Quinone Reductase (2-Demethylmenaquinone-8) | 2-Demethylmenaquinone 8 + H+ + NADPH -> 2-Demethylmenaquinol 8 + NADP+ | cytosol | - | MdaB [locus_3662] | -